MNXR179367: ISPH2-RXN-(NADP)

Reaction: (2E)-4-hydroxy-3-methylbut-2-enyl diphosphate + NADPH = NADP(+) + isopentenyl diphosphate
Not balanced or not checked.

The same reaction in each source database:
- ModelSEED rxn30715 (ISPH2-RXN-(NADP); reac_452): NADPH + 1-Hydroxy-2-methyl-2-butenyl 4-diphosphate = NADP + Isopentenyldiphosphate
